YpqE-EIIA (cpd16209) in ModelSEED biochemistry

Formed in:
- Mal-EIIBC + YpqE-EIIA-phosphate <=> Mal-EIIBC-phosphate + YpqE-EIIA (rxn11193)
- SacP-EIIBC + YpqE-EIIA-phosphate <=> SacP-EIIBC-phosphate + YpqE-EIIA (rxn11194)
- Tre-EIIBC + YpqE-EIIA-phosphate <=> Tre-EIIBC-phosphate + YpqE-EIIA (rxn11195)
Consumed in:
- HPr-His15-phosphate + YpqE-EIIA <=> HPr + YpqE-EIIA-phosphate (rxn11192)